# laminin, gamma 1
KEGG ortholog K05635
Symbol: LAMC1

## Pathways
  PI3K-Akt signaling pathway (map04151)
  Focal adhesion (map04510)
  ECM-receptor interaction (map04512)
  Integrin signaling (map04518)
  Prion disease (map05020)
  Toxoplasmosis (map05145)
  Amoebiasis (map05146)
  Human papillomavirus infection (map05165)
  Pathways in cancer (map05200)
  Small cell lung cancer (map05222)

## Genes in model organisms
  Homo sapiens (human): LAMC1
  Mus musculus (house mouse): Lamc1
  Drosophila melanogaster (fruit fly): LanB2
  Caenorhabditis elegans (nematode): lam-2
  Rattus norvegicus (rat): Lamc1
  Danio rerio (zebrafish): lamc1

## References
  Pikkarainen T et al. Human laminin B2 chain. Comparison of the complete amino acid sequence with the B1 chain reveals variability in sequence homology between different structural domains. J Biol Chem 263:6751-8 (1988) PMID:3360804
  Durbeej M. Laminins. Cell Tissue Res 339:259-68 (2010) doi:10.1007/s00441-009-0838-2
